Torsemide
Rattus norvegicus, Comparative Toxicogenomics Database, MeSH D000077786

Torsemide affects the expression of protein:
- Cyp11b2, Tgfb1 (PMID 18001696)

Torsemide results in decreased expression of protein:
- Nppa, Tgfb1 (PMID 18154949)

Torsemide results in increased expression of protein modified form:
- Agt (PMID 18154949)

Torsemide results in increased expression of protein:
- Ren (PMID 7954537)

Interactions in context:
- CYP2C11 protein affects the metabolism of Torsemide (PMID 15890479)
- Torsemide inhibits the reaction [Aldosterone binds to NR3C2 protein] (PMID 7954537)

Effects on cell and tissue processes:
- Torsemide inhibits the reaction [AGT protein modified form results in increased calcium-mediated signaling], in Muscle, Smooth, Vascular, Cells, Cultured (PMID 10406837)
- Torsemide results in increased positive regulation of urine volume, in Urine (PMID 18154949, 7954537)
- Torsemide results in decreased regulation of cell size, in Myocytes, Cardiac (PMID 18154949)
- Torsemide results in increased renal sodium excretion, in Urine (PMID 18154949, 7954537)
- Torsemide inhibits the reaction [AGT protein modified form results in increased vasoconstriction], in Aorta (PMID 10406837)
